A KEGG ortholog group

Pathways:
- beta-Lactam resistance (map01501)
- ABC transporters (map02010)

Modules:
- Multidrug resistance, efflux pump AbcA (M00700)

Functional classification:
- KEGG Orthology (KO) > Brite Hierarchies > Protein families: signaling and cellular processes > Transporters
- KEGG Orthology (KO) > Brite Hierarchies > Protein families: signaling and cellular processes > Antimicrobial resistance genes
- Enzymes > 7. Translocases > 7.6  Catalysing the translocation of other compounds > 7.6.2  Linked to the hydrolysis of a nucleoside triphosphate > 7.6.2.2  ABC-type xenobiotic transporter
- Transporters > ABC transporters, eukaryotic type > ABCB (MDR/TAP) subfamily > ABCB-BAC subgroup
- Antimicrobial resistance genes > Gene sets > Multipdrug resistance modules > Multidrug resistance, efflux pump AbcA

Name of this ortholog: ATP-binding cassette, subfamily B, bacterial AbcA/BmrA
KEGG ortholog K18104
Symbol: abcA, bmrA
EC: 7.6.2.2

Genes in model organisms:
- Bacillus subtilis subsp. subtilis 168: bmrA

Cross-references:
- COG: COG1132
- GO: 0008559
- TC: 3.A.1.117 3.A.1.123

References:
- Henze UU and Berger-Bachi B. Staphylococcus aureus penicillin-binding protein 4 and intrinsic beta-lactam resistance. Antimicrob Agents Chemother 39:2415-22 (1995) PMID:8585719
- Truong-Bolduc QC and Hooper DC. The transcriptional regulators NorG and MgrA modulate resistance to both quinolones and beta-lactams in Staphylococcus aureus. J Bacteriol 189:2996-3005 (2007) doi:10.1128/JB.01819-06
